Enzyme: STK25 (serine/threonine kinase 25)
Organism: Homo sapiens
Source: iPTMnet

Substrates (phosphorylation sites) (4):
- CCM2 (CCM2 scaffold protein): S384 (neXtProt); S384 (SIGNOR); PMID 22782892
- PDCD10 (programmed cell death 10): S39 (neXtProt); T43 (neXtProt); S39 (SIGNOR); T43 (SIGNOR); PMID 19370760
- STK25 (serine/threonine kinase 25): T174 (HPRD); T174 (UniProt); PMID 15037601, 18452278
- YWHAZ (tyrosine 3-monooxygenase/tryptophan 5-monooxygenase activation protein zeta): S58 (HPRD); S58 (neXtProt); PMID 15037601
